Wnt9a
Organism: Mus musculus
Protein name: Protein Wnt-9a

Receptors in cell-cell communication lists:
- Egfr (Epidermal growth factor receptor): listed by CellTalkDB, ConnectomeDB2025; inferred from the human pair; PMID 31110287
- Fzd1 (Frizzled-1): listed by ConnectomeDB2025, OmniPath ligrecextra; inferred from the human pair; stimulation; PMID 28733458
- Fzd1+Lrp5: listed by CellChatDB v2, LIANA mouse consensus; WNT signalling; secreted signaling; KEGG: mmu04310; PMID 23209147
- Fzd1+Lrp6: listed by CellChatDB v2, LIANA mouse consensus; WNT signalling; secreted signaling; KEGG: mmu04310; PMID 23209147
- Fzd10+Lrp5: listed by CellChatDB v2, LIANA mouse consensus; WNT signalling; secreted signaling; KEGG: mmu04310; PMID 23209147
- Fzd10+Lrp6: listed by CellChatDB v2, LIANA mouse consensus; WNT signalling; secreted signaling; KEGG: mmu04310; PMID 23209147
- Fzd2+Lrp5: listed by CellChatDB v2, LIANA mouse consensus; WNT signalling; secreted signaling; KEGG: mmu04310; PMID 23209147
- Fzd2+Lrp6: listed by CellChatDB v2, LIANA mouse consensus; WNT signalling; secreted signaling; KEGG: mmu04310; PMID 23209147
- Fzd3+Lrp5: listed by CellChatDB v2, LIANA mouse consensus; WNT signalling; secreted signaling; KEGG: mmu04310; PMID 23209147
- Fzd3+Lrp6: listed by CellChatDB v2, LIANA mouse consensus; WNT signalling; secreted signaling; KEGG: mmu04310; PMID 23209147
- Fzd4 (Frizzled-4): listed by CellTalkDB, ConnectomeDB2025; inferred from the human pair; PMID 18513713, 28733458
- Fzd4+Lrp5: listed by CellChatDB v2, LIANA mouse consensus; WNT signalling; secreted signaling; KEGG: mmu04310; PMID 23209147
- Fzd4+Lrp6: listed by CellChatDB v2, LIANA mouse consensus; WNT signalling; secreted signaling; KEGG: mmu04310; PMID 23209147
- Fzd5+Lrp5: listed by CellChatDB v2, LIANA mouse consensus; WNT signalling; secreted signaling; KEGG: mmu04310; PMID 23209147
- Fzd5+Lrp6: listed by CellChatDB v2, LIANA mouse consensus; WNT signalling; secreted signaling; KEGG: mmu04310; PMID 23209147
- Fzd6+Lrp5: listed by CellChatDB v2, LIANA mouse consensus; WNT signalling; secreted signaling; KEGG: mmu04310; PMID 23209147
- Fzd6+Lrp6: listed by CellChatDB v2, LIANA mouse consensus; WNT signalling; secreted signaling; KEGG: mmu04310; PMID 23209147
- Fzd7+Lrp5: listed by CellChatDB v2, LIANA mouse consensus; WNT signalling; secreted signaling; KEGG: mmu04310; PMID 23209147
- Fzd7+Lrp6: listed by CellChatDB v2, LIANA mouse consensus; WNT signalling; secreted signaling; KEGG: mmu04310; PMID 23209147
- Fzd8+Lrp5: listed by CellChatDB v2, LIANA mouse consensus; WNT signalling; secreted signaling; KEGG: mmu04310; PMID 23209147
- Fzd8+Lrp6: listed by CellChatDB v2, LIANA mouse consensus; WNT signalling; secreted signaling; KEGG: mmu04310; PMID 23209147
- Fzd9 (Frizzled-9): listed by CellTalkDB, ConnectomeDB2025; inferred from the human pair; PMID 31110287, 18513713
- Fzd9+Lrp5: listed by CellChatDB v2, LIANA mouse consensus; WNT signalling; secreted signaling; KEGG: mmu04310; PMID 23209147
- Fzd9+Lrp6: listed by CellChatDB v2, LIANA mouse consensus; WNT signalling; secreted signaling; KEGG: mmu04310; PMID 23209147
- Lrp5 (Low-density lipoprotein receptor-related protein 5): listed by ConnectomeDB2025, NicheNet v1; inferred from the human pair; predicted; PMID 33545636
- Lrp6 (Low-density lipoprotein receptor-related protein 6): listed by ConnectomeDB2025, NicheNet v1; inferred from the human pair; predicted; PMID 20713706, 33545636
- Musk (Muscle, skeletal receptor tyrosine-protein kinase): listed by ConnectomeDB2025, NicheNet v1; predicted; PMID 22309736
- Chrna1 (Acetylcholine receptor subunit alpha): listed by NicheNet v1; predicted
- Fzd10 (Frizzled-10): listed by ConnectomeDB2025; inferred from the human pair; PMID 28733458
- Fzd3 (Frizzled-3): listed by NicheNet v1; predicted
- Fzd5 (Frizzled-5): listed by ConnectomeDB2025; inferred from the human pair; PMID 28733458
- Fzd7 (Frizzled-7): listed by CellTalkDB; PMID 18513713
- Fzd8 (Frizzled-8): listed by ConnectomeDB2025; inferred from the human pair; PMID 28733458
- Ptk7 (Inactive tyrosine-protein kinase 7): listed by NicheNet v1; predicted